Organism: Homo sapiens
Source: miRTarBase
Content: experimentally tested microRNA to target interactions; genes are those of the organism named

Weak evidence from HITS-CLIP, PMID 19536157 (2):
ABCF2, BICD2

Weak evidence from HITS-CLIP, PMID 23313552 (1):
E2F2

Weak evidence from HITS-CLIP, PMID 23824327 (12):
- CBY3 (chibby family member 3)
- CYLC2 (cylicin 2)
- GLP1R (glucagon like peptide 1 receptor)
- GPRC5A (G protein-coupled receptor class C group 5 member A)
- NNT (nicotinamide nucleotide transhydrogenase)
- POU5F1B (POU class 5 homeobox 1B)
- PRCP (prolylcarboxypeptidase)
- RABAC1 (Rab acceptor 1)
- SIX5 (SIX homeobox 5)
- SLC35A2 (solute carrier family 35 member A2)
- SPI1 (Spi-1 proto-oncogene)
- STOX2 (storkhead box 2)

Weak evidence from HITS-CLIP, PMID 24906430 (1):
- MARCHF4 (membrane associated ring-CH-type finger 4)

Weak evidence from HITS-CLIP, PMID 27418678 (1):
- MTCL3 (MTCL family member 3)

Weak evidence from HITS-CLIP, PMID 28735896 (1):
- ECE1 (endothelin converting enzyme 1)

Weak evidence from PAR-CLIP, PMID 20371350 (4):
RACGAP1 EIF5 SESN3 ZNF350

Weak evidence from PAR-CLIP, PMID 21572407 (2):
NUP37, BAZ2A

Weak evidence from PAR-CLIP, PMID 22012620 (2):
- AHSA2P (activator of HSP90 ATPase homolog 2, pseudogene)
- SASH3 (SAM and SH3 domain containing 3)

Weak evidence from PAR-CLIP, PMID 23446348 (1):
YWHAH

Weak evidence from PAR-CLIP, PMID 23592263 (3):
- CCNY (cyclin Y)
- NDUFA11 (NADH:ubiquinone oxidoreductase subunit A11)
- PRRT2 (proline rich transmembrane protein 2)

Weak evidence from PAR-CLIP, PMID 24398324 (1):
- CEP135 (centrosomal protein 135)

Weak evidence from PAR-CLIP, PMID 26701625 (7):
C8orf82, FOXK1, H1-0, MNT, POLR2E, REXO1, VPS35

Weak evidence from PAR-CLIP, PMID 27292025 (2):
- DAD1 (defender against cell death 1)
- NSD2 (nuclear receptor binding SET domain protein 2)

microRNA: hsa-miR-4669
